Schematic illustrating the current working hypothesis on the hormonal servomechanism regulating uterine gland morphogenesis and function in the ovine endometrium during pregnancy
Conceptus signals for establishment and maintenance of pregnancy. Thomas E Spencer, et al. Reprod Biol Endocrinol. 2004;2:49-49. PMC471568, F2

Schematic illustrating the current working hypothesis on the hormonal servomechanism regulating uterine gland morphogenesis and function in the ovine endometrium during pregnancy. Interferon tau (IFNτ) is produced by the conceptus between Days 11 and 21–25 of pregnancy with maximal production on Days 15–16. High levels of endogenous Jaagsiekte sheep retroviruses (enJSRVs) are expressed in the PR-positive endometrial LE and GE in response to increasing progesterone to stimulate trophoblast proliferation and production of IFNτ. Continuous exposure of the endometrium to progesterone for 8 to 10 days negatively autoregulates PR expression, so that LE and GE are PR-negative by Days 11 and 13, respectively. IFNτ activates the JAK-STAT pathway in the endometrial glands which stimulates formation of STAT1 homodimers (or GAF) as well as the transcription factor IFN stimulated gene factor 3 (ISGF3; heterotrimer of STAT1, STAT2 and IRF-9). STAT1 homodimers or GAF transactivate a GAS element in the IRF-1 gene. IRF-1 then binds to IRF-Es and transactivates the UTMP promoter. ISGF3 transactivates ISREs present in the 2',5' oligoadenylate synthetase (OAS) gene. The 40/46-kDa form of OAS interacts with the intracellular domain of the prolactin receptor (PRLR), which mediates the actions of ovine PL. Specifically, OAS prevents PRLR signaling to STAT1 and promotes signaling through STAT5. Ovine PL is produced by the conceptus beginning on Days 16–17 of pregnancy, which is concomitant with the formation of binucleate cells in the trophectoderm. The actions of PL are mediated by PRLR homodimers or perhaps heterodimers of PRLR and growth hormone receptor (GHR) that stimulate formation of STAT5 homodimers. STAT5 dimers bind and transactivate the GAS element in the UTMP promoter. The induction of UTMP gene expression in the GE by IFNτ-stimulated IRF-1 is maintained by the actions of PL through STAT5.

Candidate Homo sapiens genes, from OCR of the figure and alias matching: PRLR, GHR, TYK2, JAK1
